3-phenylpropanoate degradation (MetaCyc pathway; reactions matched in BKMS-react)

1. 3-phenylpropionyl-CoA + acceptor = cinnamoyl-CoA + reduced acceptor
   enzyme:  (EC 1.3.1); 3-phenylpropionyl-CoA dehydrogenase (EC 1.3.99.B16)
   note: The reaction proceeds without added cofactor. The enzyme uses FAD.  |CITS: [10086844]|; natural substrates, generic
   ids: MetaCyc R242-RXN; BRENDA BR51544
2. 3-phenylpropanoate + CoA + ATP = 3-phenylpropionyl-CoA + AMP + diphosphate
   enzyme: 3-phenylpropionic acid-CoA ligase (EC 6.2.1.B13); no enzyme assigned
   note: natural substrates
   ids: MetaCyc R241-RXN; BRENDA BR51545
3. Benzoylacetyl-CoA + CoA <=> Benzoyl-CoA + Acetyl-CoA
   enzyme:  (EC 2.3.1); acetyl-CoA C-acyltransferase (EC 2.3.1.16) [Homo sapiens HADHB, SCP2, ACAA1, ACAA2; Mus musculus Hadhb, Scp2, Acaa1a, Acaa1b, Acaa2; Saccharomyces cerevisiae S288C POT1; Escherichia coli K-12 fadA, fadI; Arabidopsis thaliana KAT1, PED1, KAT5; Bacillus subtilis subsp. subtilis str. 168 fadA]
   note: benzoyl acetyl-CoA thiolase; natural substrates
   ids: KEGG R05506; MetaCyc RXN-2006
4. 3-hydroxybenzoyl-CoA + dioxygen + reduced two electron carrier = gentisate + coenzyme A + H+ + oxidized electron carrier
   enzyme: no enzyme assigned
   note: This reaction represents more than one step in the pathway.; natural substrates, generic
   ids: MetaCyc R246-RXN
5. (S)-3-hydroxy-3-phenylpropanoyl-CoA = trans-cinnamoyl-CoA + H2O
   enzyme: enoyl-CoA hydratase (EC 4.2.1.17) [Homo sapiens HADHA, ECHS1, EHHADH; Mus musculus Hadha, Echs1, Ehhadh; Escherichia coli K-12 fadB, fadJ, paaF; Arabidopsis thaliana AIM1, ECHIA, At4g16800, MFP2; Bacillus subtilis subsp. subtilis str. 168 fadB]
   note: natural substrates
   ids: MetaCyc RXN-2002
6. (S)-3-hydroxy-3-phenylpropanoyl-CoA + NAD+ = 3-oxo-3-phenylpropanoyl-CoA + NADH + H+
   enzyme: 3-hydroxyacyl-CoA dehydrogenase (EC 1.1.1.35) [Homo sapiens EHHADH, HSD17B10, HADH; Mus musculus Ehhadh, Hsd17b10, Hadh; Escherichia coli K-12 fadB, fadJ; Arabidopsis thaliana AIM1, MFP2; Bacillus subtilis subsp. subtilis str. 168 fadN]
   note: natural substrates
   ids: MetaCyc RXN-2003
7. benzoyl-CoA + NADPH + H+ + O2 = 3-hydroxybenzoyl-CoA + NADP+ + H2O
   enzyme: benzoyl-CoA 3-monooxygenase (EC 1.14.13.58)
   note: natural substrates
   ids: KEGG R02449; MetaCyc 1.14.13.58-RXN; BRENDA BR655
Gene names in square brackets are Swiss-Prot proteins with that EC number.